YdcR regulon
Vibrio harveyi ATCC BAA-1116, RegPrecise 3

Regulator family: GntR/MocR
Regulator locus tag: VIBHAR_01894
Regulog: YdcR - Vibrionales
Regulator type: Transcription factor
Size: 2 genes in 2 operons
Method: comparative genomics reconstruction; positions are relative to the first gene's start codon

Regulated operons:
Operon VIBHAR_01895
  Site: AACTGTTTGATCTTT-(9)-AACTGTATCAGAAAC at -95 (score 7.3)
  VIBHAR_01895: hypothetical protein
Operon COG0348
  Site: AACTGTTCAGTCATT-(9)-AACTGTACTGACTTT at -228 (score 7.3)
  COG0348 (VIBHAR_00402): Polyferredoxin
